Enterobacterial common antigen biosynthesis in Yersinia pestis bv. Antiqua (strain Angola)

Class: Bacterial outer membrane biogenesis

Member: TDP-N-acetylfucosamine:lipid II N-acetylfucosaminyltransferase, gene wecF (YpAngola_A0521), UniProt A9R8I9, EC 2.4.1.325
  beta-D-ManNAcA-(1->4)-alpha-D-GlcNAc-di-trans,octa-cis-undecaprenyl diphosphate + dTDP-4-acetamido-4,6-dideoxy-alpha-D-galactose = alpha-D-FucNAc4-(1->4)-beta-D-ManNAcA-(1->4)-D-GlcNAc-undecaprenyl diphosphate + dTDP + H(+) [RHEA:28759]
  Location: Cell inner membrane; Peripheral membrane protein
  Evidence for the pathway: by sequence model
Member: UDP-N-acetyl-D-mannosaminuronic acid transferase, gene wecG (YpAngola_A0523), UniProt A9R8J1, EC 2.4.1.180
  UDP-N-acetyl-alpha-D-mannosaminouronate + N-acetyl-alpha-D-glucosaminyl-di-trans,octa-cis-undecaprenyl diphosphate = beta-D-ManNAcA-(1->4)-alpha-D-GlcNAc-di-trans,octa-cis-undecaprenyl diphosphate + UDP + H(+) [RHEA:28366]
  Evidence for the pathway: by sequence model
Member: Probable ECA polymerase, gene wzyE (YpAngola_A0522), UniProt A9R8J0
  Location: Cell inner membrane; Multi-pass membrane protein
  Function: Probably involved in the polymerization of enterobacterial common antigen (ECA) trisaccharide repeat units.
  Evidence for the pathway: by sequence model
